# ABCB1
Organism: Homo sapiens
Protein name: ATP-dependent translocase ABCB1

Ligands in cell-cell communication lists:
- 17a-Ethynylestradiol: listed by MetaLinksDB; metabolite activation; score 736
- Adenosine triphosphate: listed by MetaLinksDB; metabolite activation; score 994
- Calcitriol: listed by MetaLinksDB; metabolite inhibition; score 938; metabolite activation
- Carvedilol: listed by MetaLinksDB; metabolite inhibition; score 747
- Chlorpromazine: listed by MetaLinksDB; metabolite inhibition; score 767
- Dexamethasone: listed by MetaLinksDB; metabolite inhibition; score 700
- Lovastatin: listed by MetaLinksDB; metabolite inhibition; score 950
- Phenytoin: listed by MetaLinksDB; metabolite inhibition; score 826
- Saquinavir: listed by MetaLinksDB; metabolite activation; score 981
- Simvastatin: listed by MetaLinksDB; metabolite activation; score 955
- Thalidomide: listed by MetaLinksDB; metabolite inhibition; score 757
- Valproic acid: listed by MetaLinksDB; metabolite inhibition; score 945; metabolite activation